Dimethylallyl diphosphate biosynthesis in Buchnera aphidicola subsp. Acyrthosiphon pisum (strain 5A)

Class: Isoprenoid biosynthesis

Sub-pathway: dimethylallyl diphosphate from (2E)-4-hydroxy-3-methylbutenyl diphosphate
Step 1 of 1: 4-hydroxy-3-methylbut-2-enyl diphosphate reductase, gene ispH (BUAP5A_145), UniProt B8D8U8, EC 1.17.7.4
  isopentenyl diphosphate + 2 oxidized [2Fe-2S]-[ferredoxin] + H2O = (2E)-4-hydroxy-3-methylbut-2-enyl diphosphate + 2 reduced [2Fe-2S]-[ferredoxin] + 2 H(+) [RHEA:24488]
  dimethylallyl diphosphate + 2 oxidized [2Fe-2S]-[ferredoxin] + H2O = (2E)-4-hydroxy-3-methylbut-2-enyl diphosphate + 2 reduced [2Fe-2S]-[ferredoxin] + 2 H(+) [RHEA:24825]
  Cofactors: [4Fe-4S] cluster
  Evidence for the pathway: by sequence model
